Reaction: aldehydo-D-ribose 5-phosphate + D-xylulose 5-phosphate = D-glyceraldehyde 3-phosphate + D-sedoheptulose 7-phosphate
Mass and charge balanced.

The same reaction in each source database:
- MetaCyc: D-sedoheptulose 7-phosphate + D-glyceraldehyde 3-phosphate <=> D-ribose 5-phosphate + D-xylulose 5-phosphate
- Rhea: D-sedoheptulose 7-phosphate + D-glyceraldehyde 3-phosphate = aldehydo-D-ribose 5-phosphate + D-xylulose 5-phosphate
- SABIO-RK: D-Glyceraldehyde 3-phosphate + D-Sedoheptulose 7-phosphate = D-Ribose 5-phosphate + D-Xylulose 5-phosphate
- SABIO-RK: D-Glyceraldehyde 3-phosphate + Sedoheptulose 7-phosphate = D-Ribose 5-phosphate + D-Xylulose 5-phosphate

Names: transketolase
EC numbers: 2.2.1.1 (transketolase)
Source identifiers: MetaCyc 1TRANSKETO-RXN, Rhea 10508, SABIO-RK 63, SABIO-RK 9485
MetaNetX MNXR152016
